Ligand: Prok2
Organism: Rattus norvegicus
Protein name: Prokineticin-2

Receptors in cell-cell communication lists:
Prokr1 (Prokineticin receptor 1): listed by ConnectomeDB2025; PMID 12054613, 15772293
Prokr2 (Prokineticin receptor 2): listed by ConnectomeDB2025; PMID 12024206, 12054613, 15772293